Curated chemical-gene interactions, Comparative Toxicogenomics Database
Organism: Danio rerio

The compound results in decreased expression of mRNA:
- a2m2e, aasdh, abcb11b, abhd2b, abhd4, abi2a, ablim3, acana, acp5a, acsl1a, acta1a, adam19a, adam23a, adcyap1a, adh8b, adra1aa, adrb3a, adss2, afap1, agmat, ahdc1, ahsa1a, akap7, aldh3b4, alg12, amph, and4, angptl1b, ank1a, ankrd1b, ankrd24, ankrd34c, ano3, anp32e, anxa1c, ap2a1, apbb1ip, apoa4a, apobb.2, apoea, arhgap30, arhgap36, arl15a, arl3l1, armc2, arr3a, arsh, asap1b, asb5a, asf1ba, asphd1, atp11b, atp1a3a, atp1b2b, atp2a2a, atp2b1b, atp2b3a, atp8b1, avp, avpr1ab, azin1a, b4galnt3a, baiap2b, bckdhbl, bcl11ba, bcl2l13, bcl6aa, bdkrb2, bhlhe23, bmp15, mixl1, brip1, brk1, btr26, brix1, c1qtnf4, ca15b, cacna1ba, cacna1eb, cacng3b, cacng6b, cadm1a, calb2a, camk1a, camk2d2, capn2b, capn3b, capn8, carmil3, casq1a, ccar2, ccdc28b, ccl25b, ccl34b.1, ccne2, ccr12b.1, cdh13, cdk12, cdk15, cdk5r2a, cdnf, celf1, celf5a, cep135, cep97, ces3, cetn3, chad, chkb, chn2, chrna2b, chrna4b, cidea, cipcb, clcn2a, cldn10a, clk2a, clk4a, cltcb, cmpk2, cmtm3, cngb3.1, cnksr2b, cog8, col11a2, col16a1, col19a1, col2a1a, col4a4, col8a2, COL9A1, col9a2, coq4, cox4i1l, cox6b1, cpa5, cpt2, cpz, crabp1a, cramp1, crema, crim1, crx, cry5, cryaa, crybb1l3, crybgx, crygm1, crygm2d20, crygm3 (PMID 29458080)
- crygm4, crygm5, crygm7, crygmxl1, cst3, ctdspla, ctslb, ctsll, cul4a, cxadr, cyp2aa8, cyp2r1, dagla, dbh, dcst1, ddit4, ddx11, def6b, dennd10, dennd4c, dglucy, dhx30, dld, dnah3, dnajc25, dnmt3ab, doc2g, dpysl5a, dpysl5b, drd2l, drd4b, duox, duoxa, eaf2, ebf3a, ecrg4a, efemp2b, efr3ba, egln2, egln3, eif4e2, elovl4b, elovl7b, emilin3a, eml1, EMP1, enam, entpd3, epd, epoa, epor, epyc, erap1a, erbb3a, esrra, esrrga, esyt1b, evplb, ext1a, f7, f7i, fabp10a, fam117ba, fam131aa, fam20b, fam234a, fbp2, fcho1, fgf12a, fgfr1a, fhl2a, fhod3a, fibcd1b, fkbp5, fkbp9, foxi1, foxp1b, foxq2, fpr1, fsd1, fshb, ftr30, ftr43, fxyd6, fyb1b, gaa, gabrb2a, gart, gask1a, gdf10b, gjc2, glg1a, glipr2, glra4b, gnb3a, gng13b, gngt1, gngt2a, gngt2b, golga2, gp9, gphna, gpr135, gpr85, gria2b, grik1b, grin2ab, grin3ba, grk7a, gsg1l, gtf2h2, gucy2ca, gucy2f, gyg1b, habp2, HBZ, hcar1-1, hcrtr2, hdac8, he1.3, hemk1, hhatlb, hif1an, hlcs, hmga1b, hmx4, hoxc3a, htr2aa, hyal3, ift80, igfbp2a, igfbp2b, igfn1.1, igfn1.3, ighv1-4, igic1s1, igsf21a, il20ra, insb, ints10, ip6k2a, ippk, itga11b, itga8, itgb1b.2, itm2ca, ivns1abpa, jade1, kcnc3a, kcnd3 (PMID 29458080)
- kcnk15, kcnq1.1, kcnq2a, kctd17, khdrbs2, kiaa1549lb, kifc3, kirrel1b, klhl35, krt15, krt5, lect2.1, leg1.2, lgals8a, lhfpl5a, loxl1, LRFN3, lrmda, lrp1bb, lrrc28, lrrc66, lrtm2b, luzp2, lypc, lyz, lztr1, m1ap, magi1a, magi2a, map1lc3cl, map7d2b, mapk3, matn1, matn3a, matn4, mau2, mavs, mbpb, meox2a, mgp, mia, mia2, mid1ip1l, mitfa, mkrn2os.1, mlf1, mllt3, mpp2a, mpz, msi2a, msx1a, mthfd1a, mtmr1a, muc5.2, mybpha, myo6b, myoc, myoz1a, myt1la, naalad2, nab2, naxd, ndrg4, coxfa4b, nefla, neil3, nemp2, neu3.3, neurod1, neurod6a, neurod6b, nfatc3a, nfia, nfixb, nhej1, nhsb, nhsl1a, nitr4a, nkd3, nme2a, nme2b.2, nmrk2, nmur3, notch1a, nphp4, npsn, nr5a1a, nrbf2b, nrxn3a, nrxn3b, nt5c1ba, olfm1b, olfml2ba, olig1, opn1lw2, opn6a, opn8c, or30bt5, or41a3, or62c2, ormdl3, otol1b, oxt, p4ha1b, paf1, paqr5a, park7, parp6a, pax8, pcdh10a, pcdh18a, pcp4a, pcp4l1, pde6gb, pde6ha, pdgfba, pdk3a, pdzph1, pear1, per2, pex12, pex5la, pfkmb, phykpl, pimr169, pimr51, piwil1, plac8l1, plag1, plagl2, plcxd3, plekhj1, plpp4, plppr3b, plxnb3, pmpcb, pmvk, ponzr3, ponzr4, pou4f2, pou6f2, ppp1r1c, ppp2r2ca, ppp2r3b, ppp5c, ppt2b, pptc7a, prdm8b, prelp, prrt1 (PMID 29458080)
- prss56, psme4b, ptgs2a, ptpn4b, ptprc, ptprdb, ptprh, puf60a, pvalb5, pvalb8, pygmb, pygo2, qrfpra, rab1bb, rab32a, rabgef1l, rabggta, rad21l1, rapgef4a, rassf7a, rbm18, rbp2a, rbp2b, rce1b, rcvrn2, rcvrna, rd3, reck, rgs8, riox2, rnf123, rom1b, roraa, rorab, ros1, rp1l1b, rpp25l, rprd2b, rrh, rrm1, rs1a, rtn2b, rttn, s100t, sagb, samd7, scinla, scn1bb, scn4ba, scn4bb, sec16b, sec24c, senp6b, sepsecs, septin5b, setd5, setd7, sfrp1b, shank1, shox2, sirt5, six4b, six7, skap1, slc15a1a, slc16a3b, slc25a55b, slc28a1, slc35b1, slc35d2, slc4a8, slc50a1, slc5a7a, slc6a6a, slc7a4, slit1b, smpdl3b, smtla, sncb, sorbs1, sord, sox17, sp5l, sp9, spam1, spon2b, sprb, sprn, sspn, sst6.2, st3gal1, stx12l, stxbp4, stxbp5a, suz12a, sv2bb, svilb, syngap1b, syngr2b, syngr3b, synrg, syt14b, syt6a, szrd1, tab3, tacr1a, tagln, tank, tasor2, tat, tbc1d16, tcf3b, tcf7, tcf7l2, tdgf1, tecrl2b, terf2, tgm1l4, tgm2a, tgm8, tkta, tlk1b, tmeff1a, tmeff2b, tmem151a, tmsb2, tmtopsb, tmx1, tmx3a, tnmd, tnni2b.2, tnr, tns2b, tnxba, tpd52l1, tra2b, trarg1a, trim35-12, trim35-25, trim35-34, trmt9b, ttbk2a, ttc7a, ttc7b, ttll10, tuba2, tulp1a, u2af2b, ube2ia, uck2a (PMID 29458080)
- ucp2, ulk2, uox, uprt, usp37, VASP, vegfd, viml, vipr1b, vsnl1a, vwa2, vwde, wbp4, wdr45b, whrna, wnt5a, wt1a, wwp2, zfand5a, zfpm2a, zmat3, zmiz1b, zmym2, znf385a, znf995, zpld1a, zyg11 (PMID 29458080)

The compound results in increased expression of mRNA:
- aacs, aars1, abca12, abca1a, abcb5, abch1, acads, ackr5, acp5b, acp7, acsbg2, acsl1b, acsl5, acy3.2, adcy8, adgre7, adgrf6, adi1, adipor2, adm2a, adprm, agpat3, agpat9l, agt, akr1a1b, akr7a3, alas2, aldh1l2, amdhd2, angptl4, ankle2, antxr2a, anxa1b, ap1m2, apol1, aqp8a.1, arf4a, arhgap18, arid5b, arrdc3b, asah1b, asap2b, asb7, asns, aspg, atf3, atf5b, atg4a, atl3, atox1, atp1a1a.4, atp1b1a, atp6ap1b, atp6v0a1a, atp6v0e1, atp6v1c1b, atp8a2, bada, bcat1, bdh2, bfb, bhlhe40, bloc1s3, bloc1s6, bmb, bnip4, bora, bpnt1, bri3, bscl2l, c3a.1, c3a.2, c3a.3, c6.2, c6ast4, c7b, ca8, cacna2d2b, cahz, casp3b, casp9, caspb, caspbl, cbx7a, cc2d1b, ccdc22, ccng1, cd63, cdh5, cebpb, cebpg, celsr3, cfb, ch25hl1.1, chac1, chchd6b, chmp5b, chrng, chs1, chst12a, cisha, ckba, cldn5b, cldne, cln5, clu, commd8, commd9, cpe, cpn1, cpt1a2b, cpt1ab, cpvl, cry2, cryl1, cst14a.1, cst14a.2, cst14b.1, ctns, ctsa, ctsba, ctsc, ctsd, ctsh, ctsk, ctsl.1, ctsla, ctso, ctsz, cxcl18b, cyp1a, dap, dars1, daxx, dbi, dclre1c, ddx1, desmb, dhcr24, dhdh.1, dhrs12, dhrs13l1, diablob, dmrt1, dnah9l, dnase1l4.2, dnase2, dpagt1, dpp7, dtd1 (PMID 29458080)
- dtnbp1a, dus2, ebp, ehmt1b, eif2s3, eif4ebp3l, elmod2, elovl1b, enosf1, epdl1, epdl2, eprs1, eri2, etnk2, f13a1b, fabp1b.1, fabp2, fabp3, fabp4a, fads2, fam169b, fancd2, farsb, fasn, faxdc2, fdps, fermt2, fga, fgg, flnca, fn1b, fosab, foxo4, fpgs, fuca1.1, fuca1.2, fuca2, g0s2, gabra3, gadd45aa, gadd45ab, galns, gata4, gba1, gcgb, ghitm, gid8a, gjb7, glb1, glb1l, glmp, glod5, gnpda1, gnpda2, gnptg, gnsa, gpx4b, grna.1, grna.2, grnb, gstt1b, gtpbp1, gusb, h1-0, h1-10, hadhaa, hagh, hcar1-4, helz2a, herpud1, hes2.1, hexb, hexd, histh1l1, hk2, hmgcra, hmgcs1, hoxc13a, hps4, hpse2, hs1bp3, hsd17b14, hsd17b7, hspa8, hspb11, hspd1, hyal1, hyal2b, hyi, iars1, idh1, idi1, ifnphi1, igf2r, igfbp1a, il12rb2, il17d, il17ra1a, il21r.1, il4r.1, il6st, impg2b, inpp4ab, insb, insig1, irf1b, irf7, irf9, irg1l, isca1, iscub, isg15, jak1, kars1, kcnk18, kcnk5a, kcnv2a, kctd1, kctd9a, khk, khnyn, kita, klf11b, lamp2, lamtor3, lcat, ldlra, ldlrb, leng9, letmd1, lgals1l1, lgals2a, lgals2b, lgals9l1, lgals9l3, lgmn, lipg, lpla, lrp1ab, lrrc58b, lss, mala.1, man2b1, man2b2, mark3a, mat2ab, med25, mfsd11, mfsd12a, mgat3b (PMID 29458080)
- mgst3b, mical1, micu2, mid1ip1b, mipol1, mknk2b, mmp9, mogat3b, mon1a, mpzl2b, mrc1b, mroh1, ms4a17a.1, ms4a17a.10, ms4a17a.11, ms4a17a.12, ms4a17a.14, ms4a17a.3, ms4a17a.7, ms4a17a.8, msmo1, mthfd2, mtnr1al, MUC5AC, mustn1b, mvda, mvp, mxra5b, myo15aa, myoz3a, naga, nars1, neb, nenf, neu1, nfe2l1a, nfe2l2b, nfkbiaa, ngs, npas4a, npl, nsdhl, ntd5, nudt17, nupr1b, oat, oprd1b, optn, ostm1, pacc1, pcyox1, pdk2a, pdlim4, peds1b, pepd, PFKFB4, pgpep1l, phgdh, pimr201, pip4p1b, pla2g12a, pla2g15, plcd1a, plekhf1, plin3, plscr3a, plvapb, pmt, poglut2, pomk, porb, ppdpfa, ppdpfb, ppp1r3b, ppp2r3a, ppt1, prdm2b, prdx5, prepl, prkg1a, prlhr2a, prss16, prss59.1, psap, psat1, psph, pygl, qtgal, rab32a, rab43, rarres3l, rbck1, rdh12l, reep5, rerglb, riok3, rnaseka, rnaset2, rpl31, rpz4, rragca, rsph1, rtcb, s100v2, sars1, sat1a.1, sc5d, scamp4, scarb2a, scd, scpep1, sec22ba, serpinb1l3, serpinh1b, sesn2, sesn3, sgsh, she, shmt1, shmt2, skic8, slc12a10.3, slc12a7b, slc16a6b, slc1a4, slc1a5, slc22a31, slc25a36b, slc25a43, slc30a4, slc31a2, slc35f6, slc38a8b, slc39a1, slc43a2b, slc49a4, slc4a2a, slc4a4b, slc60a1b, slc66a1, slc6a15, slc6a16b, slc7a3a, slc7a7, snap23.1, snap23.2, snap29, snx3, snx9b, socs3a (PMID 29458080)
- socs3b, spg11, spg21, spns1, sqlea, sqstm1, srebf1, stab1, stab2, stag2a, stard10, stat3, stc2a, stk17b, stoml3b, stx11a, susd1, synm, tars1, tatdn3, tbc1d14, tbk1, tbxta, tcap, tcf3a, tcirg1b, tex264a, tfe3a, tfr1a, thyn1, tie1, timp2b, tm6sf2b, tmbim1a, tmem110l, tmem176l.1, tmem176l.2, tmem176l.3a, tmem176l.4, tmem63ba, tmem97, tmprss3a, tp53, tpp1, tppp3, tpte, trim63a, tsen34, tspan2b, tspan36, tspan37, tspo, ttc39c, ttn.1, ttn.2, txna, txnipb, uap1l1, ubr4, ugt1ab, ugt2b1, ugt2b3, usp43a, vac14, vars1, vimr1, washc1, washc5, wdfy4, wdr53, wipi1, wnt2bb, yars1, znf644b, znf706 (PMID 29458080)

The compound affects the expression of mRNA:
- dhcr7, kcnq3, slc2a12, sox9b (PMID 29458080)

Compound: diisobutyl phthalate (MeSH C025605)
